EC 3.5.1.110: ureidoacrylate amidohydrolase

Reaction catalysed:
- (Z)-3-ureidoacrylate + H2O + H(+) = (Z)-3-aminoacrylate + NH4(+) + CO2
- (Z)-2-methylureidoacrylate + H2O + H(+) = (Z)-2-methylaminoacrylate + NH4(+) + CO2
Comments:
- The enzyme participates in the Rut pyrimidine catabolic pathway.
- Formerly EC 3.5.1.n4.
Class: Hydrolases (EC 3.-.-.-) > Acting on carbon-nitrogen bonds, other than peptide bonds (EC 3.5.-.-) > In linear amides (EC 3.5.1.-)
Rhea reactions: (Z)-2-methylureidoacrylate + H2O + H(+) = (Z)-2-methylaminoacrylate + NH4(+) + CO2 (RHEA:42620); (Z)-3-ureidoacrylate + H2O + H(+) = (Z)-3-aminoacrylate + NH4(+) + CO2 (RHEA:42624)

Swiss-Prot proteins (65 in 65 organisms):
- Acinetobacter baylyi (strain ATCC 33305 / BD413 / ADP1): rutB (Q6FFZ6)
- Agrobacterium fabrum (strain C58 / ATCC 33970) (Agrobacterium tumefaciens (strain C58)): rutB (P58760)
- Azorhizobium caulinodans (strain ATCC 43989 / DSM 5975 / JCM 20966 / LMG 6465 / NBRC 14845 / NCIMB 13405 / ORS 571): rutB (A8IAC9)
- Caulobacter segnis (strain ATCC 21756 / DSM 7131 / JCM 7823 / NBRC 15250 / LMG 17158 / TK0059) (Mycoplana segnis): rutB (D5VGV1)
- Caulobacter sp. (strain K31): rutB (B0SW60)
- Caulobacter vibrioides (strain ATCC 19089 / CIP 103742 / CB 15) (Caulobacter crescentus): rutB (Q9A4N5)
- Caulobacter vibrioides (strain NA1000 / CB15N) (Caulobacter crescentus): rutB (B8H1Q1)
- Cronobacter sakazakii (strain ATCC BAA-894) (Enterobacter sakazakii): rutB (A7ME53)
- Cronobacter turicensis (strain DSM 18703 / CCUG 55852 / LMG 23827 / z3032): rutB (C9Y0S6)
- Enterobacter cloacae subsp. cloacae (strain ATCC 13047 / DSM 30054 / NBRC 13535 / NCTC 10005 / WDCM 00083 / NCDC 279-56): rutB (D5CE33)
- Enterobacter sp. (strain 638): rutB (A4W924)
- Escherichia coli (strain 55989 / EAEC): rutB (B7LFC1)
- Escherichia coli (strain ATCC 33849 / DSM 4235 / NCIMB 12045 / K12 / DH1): rutB (C9QZ65)
- Escherichia coli (strain ATCC 8739 / DSM 1576 / NBRC 3972 / NCIMB 8545 / WDCM 00012 / Crooks): rutB (B1IV86)
- Escherichia coli (strain B / BL21-DE3): rutB (C6EHJ6)
- Escherichia coli (strain B / REL606): rutB (C6UFC2)
- Escherichia coli (strain K12 / DH10B): rutB (B1X9D2)
- Escherichia coli (strain K12 / MC4100 / BW2952): rutB (C4ZQD9)
- Escherichia coli (strain K12): rutB (P75897)
- Escherichia coli (strain SE11): rutB (B6I987)
- Escherichia coli (strain SMS-3-5 / SECEC): rutB (B1LIZ4)
- Escherichia coli (strain UTI89 / UPEC): rutB (Q1RDK6)
- Escherichia coli O103:H2 (strain 12009 / EHEC): rutB (C8U5H3)
- Escherichia coli O111:H- (strain 11128 / EHEC): rutB (C8UMM7)
- Escherichia coli O127:H6 (strain E2348/69 / EPEC): rutB (B7UNZ4)
- Escherichia coli O139:H28 (strain E24377A / ETEC): rutB (A7ZKB6)
- Escherichia coli O150:H5 (strain SE15): rutB (D2NGI8)
- Escherichia coli O157:H7: rutB (Q8XAU3)
- Escherichia coli O157:H7 (strain EC4115 / EHEC): rutB (B5YU52)
- Escherichia coli O157:H7 (strain TW14359 / EHEC): rutB (C6UPN3)
- Escherichia coli O17:K52:H18 (strain UMN026 / ExPEC): rutB (B7N3G7)
- Escherichia coli O18:K1:H7 (strain IHE3034 / ExPEC): rutB (D5CZH1)
- Escherichia coli O1:K1 / APEC: rutB (A1A9R6)
- Escherichia coli O26:H11 (strain 11368 / EHEC): rutB (C8TNC1)
- Escherichia coli O44:H18 (strain 042 / EAEC): rutB (D3H124)
- Escherichia coli O45:K1 (strain S88 / ExPEC): rutB (B7MIF8)
- Escherichia coli O55:H7 (strain CB9615 / EPEC): rutB (D3QPK4)
- Escherichia coli O6:H1 (strain CFT073 / ATCC 700928 / UPEC): rutB (Q8FJ42)
- Escherichia coli O6:K15:H31 (strain 536 / UPEC): rutB (Q0TJ56)
- Escherichia coli O7:K1 (strain IAI39 / ExPEC): rutB (B7NLB5)
- Escherichia coli O8 (strain IAI1): rutB (B7M8Z6)
- Escherichia coli O81 (strain ED1a): rutB (B7MTF4)
- Escherichia coli O9:H4 (strain HS): rutB (A7ZYW6)
- Haliangium ochraceum (strain DSM 14365 / JCM 11303 / SMP-2): rutB (D0LI56)
- Klebsiella pneumoniae subsp. pneumoniae (strain ATCC 700721 / MGH 78578): rutB (A6T7A1)
- Klebsiella variicola (strain 342) (Klebsiella pneumoniae): rutB (B5XXN1)
- Klebsiella variicola (strain At-22): rutB (D3RKL1)
- Methylobacterium radiotolerans (strain ATCC 27329 / DSM 1819 / JCM 2831 / NBRC 15690 / NCIMB 10815 / 0-1): rutB (B1M6B8)
- Methylorubrum extorquens (strain ATCC 14718 / DSM 1338 / JCM 2805 / NCIMB 9133 / AM1) (Methylobacterium extorquens): rutB (C5B0U8)
- Methylorubrum extorquens (strain CM4 / NCIMB 13688) (Methylobacterium extorquens): rutB (B7KWT6)
- Methylorubrum extorquens (strain DSM 6343 / CIP 106787 / DM4) (Methylobacterium extorquens): rutB (C7CM35)
- Methylorubrum extorquens (strain PA1) (Methylobacterium extorquens): rutB (A9W3I0)
- Methylorubrum populi (strain ATCC BAA-705 / NCIMB 13946 / BJ001) (Methylobacterium populi): rutB (B1ZB16)
- Pantoea ananatis (strain LMG 20103): rutB (D4GEU5)
- Pseudomonas savastanoi pv. phaseolicola (strain 1448A / Race 6) (Pseudomonas syringae pv. phaseolicola (strain 1448A / Race 6)): rutB (Q48MQ5)
- Pseudomonas syringae pv. syringae (strain B728a): rutB (Q4ZXR8)
- Rhizobium rhizogenes (strain K84 / ATCC BAA-868) (Agrobacterium radiobacter): rutB (B9JLT8)
- Serratia proteamaculans (strain 568): rutB (A8GCT5)
- Shigella flexneri: rutB (Q83RV3)
- Shigella flexneri serotype 5b (strain 8401): rutB (Q0T623)
- Shigella flexneri serotype X (strain 2002017): rutB (D2AC42)
- Shigella sonnei (strain Ss046): rutB (Q3Z3A3)
- Stutzerimonas stutzeri (strain A1501) (Pseudomonas stutzeri): rutB (A4VQH5)
- Variovorax paradoxus (strain S110): rutB (C5CN80)
- Yersinia enterocolitica serotype O:8 / biotype 1B (strain NCTC 13174 / 8081): rutB (A1JMX8)
